Organism: Homo sapiens

Regulation collected from pathway and interaction resources:
- BIRC6+RPS27A complex activates [this gene product] [SIGNOR; PMID 34199813]
- BIRC6+UBA52 complex activates [this gene product] [SIGNOR; PMID 34199813]
- BIRC6+UBB complex activates [this gene product] [SIGNOR; PMID 34199813]
- BIRC6+UBC complex activates [this gene product] [SIGNOR; PMID 34199813]
- RPS27A+UBE2A complex activates [this gene product] [SIGNOR; PMID 34199813]
- RPS27A+UBE2B complex activates [this gene product] [SIGNOR; PMID 34199813]
- RPS27A+UBE2C complex activates [this gene product] [SIGNOR; PMID 34199813]
- RPS27A+UBE2D1 complex activates [this gene product] [SIGNOR; PMID 34199813]
- RPS27A+UBE2D2 complex activates [this gene product] [SIGNOR; PMID 34199813]
- RPS27A+UBE2D3 complex activates [this gene product] [SIGNOR; PMID 34199813]
- RPS27A+UBE2D4 complex activates [this gene product] [SIGNOR; PMID 34199813]
- RPS27A+UBE2E1 complex activates [this gene product] [SIGNOR; PMID 34199813]
- RPS27A+UBE2E2 complex activates [this gene product] [SIGNOR; PMID 34199813]
- RPS27A+UBE2E3 complex activates [this gene product] [SIGNOR; PMID 34199813]
- RPS27A+UBE2G1 complex activates [this gene product] [SIGNOR; PMID 34199813]
- RPS27A+UBE2G2 complex activates [this gene product] [SIGNOR; PMID 34199813]
- RPS27A+UBE2H complex activates [this gene product] [SIGNOR; PMID 34199813]
- RPS27A+UBE2I complex activates [this gene product] [SIGNOR; PMID 34199813]
- RPS27A+UBE2J1 complex activates [this gene product] [SIGNOR; PMID 34199813]
- RPS27A+UBE2J2 complex activates [this gene product] [SIGNOR; PMID 34199813]
- RPS27A+UBE2K complex activates [this gene product] [SIGNOR; PMID 34199813]
- RPS27A+UBE2L3 complex activates [this gene product] [SIGNOR; PMID 34199813]
- RPS27A+UBE2L5 complex activates [this gene product] [SIGNOR; PMID 34199813]
- RPS27A+UBE2L6 complex activates [this gene product] [SIGNOR; PMID 34199813]
- RPS27A+UBE2M complex activates [this gene product] [SIGNOR; PMID 34199813]
- RPS27A+UBE2N complex activates [this gene product] [SIGNOR; PMID 34199813]
- RPS27A+UBE2NL complex activates [this gene product] [SIGNOR; PMID 34199813]
- RPS27A+UBE2Q1 complex activates [this gene product] [SIGNOR; PMID 34199813]
- RPS27A+UBE2Q2 complex activates [this gene product] [SIGNOR; PMID 34199813]
- RPS27A+UBE2R2 complex activates [this gene product] [SIGNOR; PMID 34199813]
- RPS27A+UBE2S complex activates [this gene product] [SIGNOR; PMID 34199813]
- RPS27A+UBE2T complex activates [this gene product] [SIGNOR; PMID 34199813]
- RPS27A+UBE2U complex activates [this gene product] [SIGNOR; PMID 34199813]
- RPS27A+UBE2V1 complex activates [this gene product] [SIGNOR; PMID 34199813]
- RPS27A+UBE2V2 complex activates [this gene product] [SIGNOR; PMID 34199813]
- RPS27A+UBE2W complex activates [this gene product] [SIGNOR; PMID 34199813]
- RPS27A+UBE2Z complex activates [this gene product] [SIGNOR; PMID 34199813]
- UBA52+UBE2A complex activates [this gene product] [SIGNOR; PMID 34199813]
- UBA52+UBE2B complex activates [this gene product] [SIGNOR; PMID 34199813]
- UBA52+UBE2C complex activates [this gene product] [SIGNOR; PMID 34199813]
- UBA52+UBE2D1 complex activates [this gene product] [SIGNOR; PMID 34199813]
- UBA52+UBE2D2 complex activates [this gene product] [SIGNOR; PMID 34199813]
- UBA52+UBE2D3 complex activates [this gene product] [SIGNOR; PMID 34199813]
- UBA52+UBE2D4 complex activates [this gene product] [SIGNOR; PMID 34199813]
- UBA52+UBE2E1 complex activates [this gene product] [SIGNOR; PMID 34199813]
- UBA52+UBE2E2 complex activates [this gene product] [SIGNOR; PMID 34199813]
- UBA52+UBE2E3 complex activates [this gene product] [SIGNOR; PMID 34199813]
- UBA52+UBE2G1 complex activates [this gene product] [SIGNOR; PMID 34199813]
- UBA52+UBE2G2 complex activates [this gene product] [SIGNOR; PMID 34199813]
- UBA52+UBE2H complex activates [this gene product] [SIGNOR; PMID 34199813]
- UBA52+UBE2I complex activates [this gene product] [SIGNOR; PMID 34199813]
- UBA52+UBE2J1 complex activates [this gene product] [SIGNOR; PMID 34199813]
- UBA52+UBE2J2 complex activates [this gene product] [SIGNOR; PMID 34199813]
- UBA52+UBE2K complex activates [this gene product] [SIGNOR; PMID 34199813]
- UBA52+UBE2L3 complex activates [this gene product] [SIGNOR; PMID 34199813]
- UBA52+UBE2L5 complex activates [this gene product] [SIGNOR; PMID 34199813]
- UBA52+UBE2L6 complex activates [this gene product] [SIGNOR; PMID 34199813]
- UBA52+UBE2M complex activates [this gene product] [SIGNOR; PMID 34199813]
- UBA52+UBE2N complex activates [this gene product] [SIGNOR; PMID 34199813]
- UBA52+UBE2NL complex activates [this gene product] [SIGNOR; PMID 34199813]
- UBA52+UBE2Q1 complex activates [this gene product] [SIGNOR; PMID 34199813]
- UBA52+UBE2Q2 complex activates [this gene product] [SIGNOR; PMID 34199813]
- UBA52+UBE2R2 complex activates [this gene product] [SIGNOR; PMID 34199813]
- UBA52+UBE2S complex activates [this gene product] [SIGNOR; PMID 34199813]
- UBA52+UBE2T complex activates [this gene product] [SIGNOR; PMID 34199813]
- UBA52+UBE2U complex activates [this gene product] [SIGNOR; PMID 34199813]
- UBA52+UBE2V1 complex activates [this gene product] [SIGNOR; PMID 34199813]
- UBA52+UBE2V2 complex activates [this gene product] [SIGNOR; PMID 34199813]
- UBA52+UBE2W complex activates [this gene product] [SIGNOR; PMID 34199813]
- UBA52+UBE2Z complex activates [this gene product] [SIGNOR; PMID 34199813]
- UBB+UBE2A complex activates [this gene product] [SIGNOR; PMID 34199813]
- UBB+UBE2B complex activates [this gene product] [SIGNOR; PMID 34199813]
- UBB+UBE2C complex activates [this gene product] [SIGNOR; PMID 34199813]
- UBB+UBE2D1 complex activates [this gene product] [SIGNOR; PMID 34199813]
- UBB+UBE2D2 complex activates [this gene product] [SIGNOR; PMID 34199813]
- UBB+UBE2D3 complex activates [this gene product] [SIGNOR; PMID 34199813]
- UBB+UBE2D4 complex activates [this gene product] [SIGNOR; PMID 34199813]
- UBB+UBE2E1 complex activates [this gene product] [SIGNOR; PMID 34199813]
- UBB+UBE2E2 complex activates [this gene product] [SIGNOR; PMID 34199813]
- UBB+UBE2E3 complex activates [this gene product] [SIGNOR; PMID 34199813]
- UBB+UBE2G1 complex activates [this gene product] [SIGNOR; PMID 34199813]
- UBB+UBE2G2 complex activates [this gene product] [SIGNOR; PMID 34199813]
- UBB+UBE2H complex activates [this gene product] [SIGNOR; PMID 34199813]
- UBB+UBE2I complex activates [this gene product] [SIGNOR; PMID 34199813]
- UBB+UBE2J1 complex activates [this gene product] [SIGNOR; PMID 34199813]
- UBB+UBE2J2 complex activates [this gene product] [SIGNOR; PMID 34199813]
- UBB+UBE2K complex activates [this gene product] [SIGNOR; PMID 34199813]
- UBB+UBE2L3 complex activates [this gene product] [SIGNOR; PMID 34199813]
- UBB+UBE2L5 complex activates [this gene product] [SIGNOR; PMID 34199813]
- UBB+UBE2L6 complex activates [this gene product] [SIGNOR; PMID 34199813]
- UBB+UBE2M complex activates [this gene product] [SIGNOR; PMID 34199813]
- UBB+UBE2N complex activates [this gene product] [SIGNOR; PMID 34199813]
- UBB+UBE2NL complex activates [this gene product] [SIGNOR; PMID 34199813]
- UBB+UBE2Q1 complex activates [this gene product] [SIGNOR; PMID 34199813]
- UBB+UBE2Q2 complex activates [this gene product] [SIGNOR; PMID 34199813]
- UBB+UBE2R2 complex activates [this gene product] [SIGNOR; PMID 34199813]
- UBB+UBE2S complex activates [this gene product] [SIGNOR; PMID 34199813]
- UBB+UBE2T complex activates [this gene product] [SIGNOR; PMID 34199813]
- UBB+UBE2U complex activates [this gene product] [SIGNOR; PMID 34199813]
- UBB+UBE2V1 complex activates [this gene product] [SIGNOR; PMID 34199813]
- UBB+UBE2V2 complex activates [this gene product] [SIGNOR; PMID 34199813]
- UBB+UBE2W complex activates [this gene product] [SIGNOR; PMID 34199813]
- UBB+UBE2Z complex activates [this gene product] [SIGNOR; PMID 34199813]
- UBC+UBE2A complex activates [this gene product] [SIGNOR; PMID 34199813]
- UBC+UBE2B complex activates [this gene product] [SIGNOR; PMID 34199813]
- UBC+UBE2C complex activates [this gene product] [SIGNOR; PMID 34199813]
- UBC+UBE2D1 complex activates [this gene product] [SIGNOR; PMID 34199813]
- UBC+UBE2D2 complex activates [this gene product] [SIGNOR; PMID 34199813]
- UBC+UBE2D3 complex activates [this gene product] [SIGNOR; PMID 34199813]
- UBC+UBE2D4 complex activates [this gene product] [SIGNOR; PMID 34199813]
- UBC+UBE2E1 complex activates [this gene product] [SIGNOR; PMID 34199813]
- UBC+UBE2E2 complex activates [this gene product] [SIGNOR; PMID 34199813]
- UBC+UBE2E3 complex activates [this gene product] [SIGNOR; PMID 34199813]
- UBC+UBE2G1 complex activates [this gene product] [SIGNOR; PMID 34199813]
- UBC+UBE2G2 complex activates [this gene product] [SIGNOR; PMID 34199813]
- UBC+UBE2H complex activates [this gene product] [SIGNOR; PMID 34199813]
- UBC+UBE2I complex activates [this gene product] [SIGNOR; PMID 34199813]
- UBC+UBE2J1 complex activates [this gene product] [SIGNOR; PMID 34199813]
- UBC+UBE2J2 complex activates [this gene product] [SIGNOR; PMID 34199813]
- UBC+UBE2K complex activates [this gene product] [SIGNOR; PMID 34199813]
- UBC+UBE2L3 complex activates [this gene product] [SIGNOR; PMID 34199813]
- UBC+UBE2L5 complex activates [this gene product] [SIGNOR; PMID 34199813]
- UBC+UBE2L6 complex activates [this gene product] [SIGNOR; PMID 34199813]
- UBC+UBE2M complex activates [this gene product] [SIGNOR; PMID 34199813]
- UBC+UBE2N complex activates [this gene product] [SIGNOR; PMID 34199813]
- UBC+UBE2NL complex activates [this gene product] [SIGNOR; PMID 34199813]
- UBC+UBE2Q1 complex activates [this gene product] [SIGNOR; PMID 34199813]
- UBC+UBE2Q2 complex activates [this gene product] [SIGNOR; PMID 34199813]
- UBC+UBE2R2 complex activates [this gene product] [SIGNOR; PMID 34199813]
- UBC+UBE2S complex activates [this gene product] [SIGNOR; PMID 34199813]
- UBC+UBE2T complex activates [this gene product] [SIGNOR; PMID 34199813]
- UBC+UBE2U complex activates [this gene product] [SIGNOR; PMID 34199813]
- UBC+UBE2V1 complex activates [this gene product] [SIGNOR; PMID 34199813]
- UBC+UBE2V2 complex activates [this gene product] [SIGNOR; PMID 34199813]
- UBC+UBE2W complex activates [this gene product] [SIGNOR; PMID 34199813]
- UBC+UBE2Z complex activates [this gene product] [SIGNOR; PMID 34199813]

Intercellular roles and location: intracellular

Target: TRIM48
Identifier: Q8IWZ4
Protein name: E3 ubiquitin-protein ligase TRIM48